Organism: Homo sapiens
EC: 2.1.1.-
Location: Nucleus; nucleolus
General function: Involved in methyltransferase activity
Specific function: Probable methyltransferase involved in the processing of the 34S pre-rRNA to 18S rRNA and in 40S ribosomal subunit formation.
Domains: FtsJ (PF01728), Spb1_C (PF07780), DUF3381 (PF11861)

## Reactions
S-Adenosylmethionine + rRNA = S-Adenosylhomocysteine + rRNA containing 2'-O-methylnucleoside (experimental data)

## Associated metabolites
S-Adenosylmethionine; S-Adenosylhomocysteine

## Gene Ontology
Biological process: rRNA processing; RNA methylation
Cellular component: nucleolus
Component: organelle; membrane-bounded organelle; intracellular membrane-bounded organelle; nucleus
Function: binding; catalytic activity; transferase activity; nucleic acid binding; transferase activity, transferring one-carbon groups; methyltransferase activity
Molecular function: methyltransferase activity
Process: metabolic process; cellular metabolic process; macromolecule metabolic process; cellular macromolecule metabolic process; rna metabolic process; ncrna metabolic process; one-carbon metabolic process; rrna metabolic process; rrna processing; methylation; rrna modification; rrna methylation

## References
PMID 14702039, PMID 15489334, PMID 19608861, PMID 18669648, PMID 19690332, PMID 18691976, PMID 17081983, PMID 17924679, PMID 19413330, PMID 16964243, PMID 16625196, PMID 17974005, PMID 19007248, PMID 12429849, PMID 16565220

Protein: pre-rRNA processing protein FTSJ3 (gene FTSJ3, UniProt Q8IY81, HMDBP09032, locus 17q23.3); also called Protein ftsJ homolog 3, rRNA (uridine-2'-O-)-methyltransferase 3, 2'-O-ribose RNA methyltransferase SPB1 homolog, Putative rRNA methyltransferase 3